FAS pathway and stress induction of HSP regulation
Bos taurus pathway, WikiPathways WP1019
This pathway was inferred from Homo sapiens pathway WP314 with a 98.0% conversion rate.
Classified as: stress response pathway; FasL mediated signaling pathway

This pathway describes the Fas induced apoptosis and interplay with Hsp27 in response to stress.

More info: BioCarta.

Interactions:
- FASLG -- (FADD, CASP10, DAXX, FAF1, FAS)
- Stress leads to ROS (dashed line)
- CYCS leads to (APAF1, CASP9)
- (APAF1, CASP9) leads to CASP3
- CASP3 -- [Apoptosis] + Proteasome
- CASP3 leads to CASP6
- CASP3 leads to PAK1
- CASP3 leads to PARP1 + RB1 + SPTAN1 + PRKDC + DFFA + ARHGDIB
- CASP6 leads to (LMNB1, LMNB2, LMNA)
- (IL1A, TNF) leads to MAPKAPK2 (promoted by Stress; dashed line)
- DAXX leads to MAP2K4
- MAP2K4 leads to MAPK8 (also taking part, side not shown in the drawing: Phosphate)
- MAPK8 leads to JUN (also taking part, side not shown in the drawing: Phosphate)
- DAXX leads to (FADD, CASP10, DAXX, FAF1, FAS)
- FAF1 leads to (FADD, CASP10, DAXX, FAF1, FAS) (inhibited by NFX1)
- CASP8 leads to CASP8 (inhibited by NFX1, FLIP (CFLAR))
- CASP8 leads to CASP3
- CASP8 leads to CASP7
- CASP7 leads to MAP3K1
- MAP3K1 leads to MAP2K4 (also taking part, side not shown in the drawing: Phosphate)
- CASP10 leads to CASP7
- Glutathione inhibits ROS (promoted by HSPB1)
- FLIP (CFLAR) inhibits FADD
- HSPB1 leads to HSPB1 (with MAPKAPK2, MAPKAPK3)
- Ceramide leads to MAP3K7
- MAP3K7 leads to MAP2K4 (also taking part, side not shown in the drawing: Phosphate)
- bta-mir-34c leads to CYCS (PMID 18803879)
- HSPB1 leads to HSPB1
- HSPB1 leads to HSPB1 + Phosphate
- HSPB1 leads to Proteasome
- Proteasome leads to NFK-B Pathway
- NFK-B Pathway leads to Cell Survival
- (PAK1, PAK2) leads to MAP3K1 (also taking part, side not shown in the drawing: Phosphate)
- DFFB leads to DFFB
- DFFB leads to DNA presentation
- DNA presentation leads to [Apoptosis]
- APAF1 leads to APAF1

Genes and proteins (42): SPTAN1, IL1A, FAF1, CASP7, HSPB1, RIPK2, DFFB, PAK1, APAF1, DAXX, MAPKAPK2, CASP8, PARP1, DFFA, ARHGDIB, CYCS, FASLG, FADD, RB1, ACTA1, MAPK8, JUN, MAPKAPK3, MAP2K4, CASP6, PAK2, MAP3K7, LMNB1, LMNB2, CASP9, CFLAR, bta-mir-34c, BCL2, MAP3K1, CASP3, TNF, PRKDC, LMNA, NFX1, FAS, ACTB, ACTG1

Metabolites: Phosphate (HMDB0001429), Glutathione (HMDB0000125), Ceramide (CAS 104404-17-3)

Linked pathways: Apoptosis
Diagram labels: FAS Pathway; Stress Induction of HSP regulation; Extracellular; Cytoplasm; Mitochondria Pathway; 3x-P; Necrosis; Apoptosome; Cut; Nucleus
Notes on components:
- SPTAN1: Interim Symbol: Spna1 predicted and Name: spectrin alpha 1 (predicted)
- RIPK2: receptor (TNFRSF)-interacting serine-threonine kinase 2
- ARHGDIB: Interim Symbol: Arhgdib predicted and Name: Rho, GDP dissociation inhibitor (GDI) beta (predicted)
References:
- Creagh EM et al. (2000) Heat shock proteins--modulators of apoptosis in tumour cells. Leukemia. PMID 10914538
- Ji Q et al. (2008) Restoration of tumor suppressor miR-34 inhibits human p53-mutant gastric cancer tumorspheres. BMC Cancer. PMID 18803879